MNXR119554: reaction in the MetaNetX namespace

Reaction: lovastatin carboxylate + H(+) = lovastatin + H2O
Mass and charge balanced.
Compounds:
- lovastatin carboxylate (MNXM146408; chebi:79038), C24H37O6, charge -1, SMILES CC[C@H](C)C(=O)O[C@H]1C[C@@H](C)C=C2C=C[C@H](C)[C@H](CC[C@@H](O)C[C@@H](O)CC(=O)[O-])[C@H]21
- H(+) (MNXM1; mnx:PROTON), H, charge 1, SMILES [H+]
- lovastatin (MNXM60387; chebi:40303), C24H36O5, charge 0, SMILES CC[C@H](C)C(=O)O[C@H]1C[C@@H](C)C=C2C=C[C@H](C)[C@H](CC[C@@H]3C[C@@H](O)CC(=O)O3)[C@H]21
- H2O (WATER; mnx:WATER), H2O, charge 0, SMILES [H]O[H]

The same reaction in each source database:
- MetaCyc RXN-15695: lovastatin lactone + H2O => lovastatin acid + H+
- Rhea 63040: lovastatin + H2O = lovastatin carboxylate + H(+)
- ModelSEED rxn42059: H2O + Lovastatin = H+ + lovastatin acid
